Pentose phosphate pathway in Corynebacterium striatum
Subsystem of iCstr1197FB23 (BioModels MODEL2304270003), a genome-scale metabolic model of Corynebacterium striatum. It holds 10 reactions and 7 genes.

1. Deoxyribokinase, EC 2.7.1.15
   ATP + Deoxyribose → 2-Deoxy-D-ribose 5-phosphate + ADP + H+  (default)
   KEGG R02750; MetaNetX MNXR97781

2. Deoxyribose-phosphate aldolase, EC 4.1.2.4
   2-Deoxy-D-ribose 5-phosphate → Acetaldehyde + Glyceraldehyde 3-phosphate  (default)
   Genes: I6J27_06860
   Rhea 12821, 12822; KEGG R01066; MetaNetX MNXR97787

3. Transaldolase, EC 2.2.1.2
   Glyceraldehyde 3-phosphate + Sedoheptulose 7-phosphate ⇌ D-Erythrose 4-phosphate + D-Fructose 6-phosphate  (default)
   Genes: I6J27_09825
   Rhea 17053, 17054; KEGG R01827; MetaNetX MNXR104715

4. Transketolase, EC 2.2.1.1
   D-Erythrose 4-phosphate + D-Xylulose 5-phosphate ⇌ D-Fructose 6-phosphate + Glyceraldehyde 3-phosphate  (default)
   Genes: I6J27_09820
   Rhea 27626, 27627; KEGG R01830; MetaNetX MNXR104869

5. Phosphopentomutase 2 (deoxyribose), EC 5.4.2.7
   2-Deoxy-D-ribose 1-phosphate ⇌ 2-Deoxy-D-ribose 5-phosphate  (default)
   Rhea 25205, 25206; KEGG R02749; MetaNetX MNXR103116

6. Glycerate kinase, EC 2.7.1.165, 2.7.1.31
   ATP + (R)-Glycerate → D-Glycerate 2-phosphate + ADP + H+  (default)
   Genes: I6J27_07650
   Rhea 27377, 27378; KEGG R08572; MetaNetX MNXR100329

7. Gluconokinase, EC 2.7.1.12
   ATP + D-Gluconate ⇌ 6-Phospho-D-gluconate + ADP + H+  (default)
   Rhea 19433, 19434; KEGG R01737; MetaNetX MNXR100390

8. Phosphogluconate dehydrogenase, EC 1.1.1.351, 1.1.1.44
   6-Phospho-D-gluconate + Nicotinamide adenine dinucleotide phosphate → CO2 + Nicotinamide adenine dinucleotide phosphate - reduced + D-Ribulose 5-phosphate  (default)
   Genes: I6J27_09420
   Rhea 10116, 10117; KEGG R01528; MetaNetX MNXR100389

9. Ribulose 5-phosphate 3-epimerase, EC 5.1.3.1
   D-Ribulose 5-phosphate ⇌ D-Xylulose 5-phosphate  (default)
   Genes: I6J27_09910
   Rhea 13677, 13678; KEGG R01529; MetaNetX MNXR104083

10. 6-phosphogluconolactonase, EC 3.1.1.31
   6-phospho-D-glucono-1,5-lactone + H2O → 6-Phospho-D-gluconate + H+  (default)
   Genes: I6J27_09840
   Rhea 12556, 12557; KEGG R02035; MetaNetX MNXR102539